stomatin-like protein 2
KEGG ortholog K26392
Symbol: STOML2, SLP2

## Functional classification
  KEGG Orthology (KO) > Brite Hierarchies > Protein families: signaling and cellular processes > Transporters
  Transporters > Other transporters > Accessory factors involved in transport

## Genes in model organisms
  Homo sapiens (human): STOML2
  Mus musculus (house mouse): Stoml2
  Drosophila melanogaster (fruit fly): Stoml2
  Caenorhabditis elegans (nematode): stl-1
  Arabidopsis thaliana (thale cress): AT4G27585, AT5G54100
  Rattus norvegicus (rat): Stoml2
  Danio rerio (zebrafish): stoml2
  Schizosaccharomyces pombe (fission yeast): SPOM_SPBC16G5.07C
  Oryza sativa japonica (Japanese rice): 4344707

## Cross-references
  TC: 8.A.21.1

## References
  Wang Y and Morrow JS. Identification and characterization of human SLP-2, a novel homologue of stomatin (band 7.2b) present in erythrocytes and other tissues. J Biol Chem 275:8062-71 (2000) doi:10.1074/jbc.275.11.8062
